MONOMER-12971 (cpd27473) in ModelSEED biochemistry

Synonyms: an NS3 polyprotein peptidase

MetaCyc MONOMER-12971

Formed in:
- MONOMER-12970 <=> MONOMER-12971 + MONOMER-12972 + MONOMER-12973 + MONOMER-12974 + MONOMER-12975 (rxn18084, EC 3.4.21.113)
- H2O + MONOMER-12970 <=> MONOMER-12971 + MONOMER-12972 + MONOMER-12973 + MONOMER-12974 + MONOMER-12975 (rxn48143, EC 3.4.21.113)